Protein lipoylation via exogenous pathway in Salmonella paratyphi A (strain AKU_12601)

Class: Protein modification

Sub-pathway: protein N(6)-(lipoyl)lysine from lipoate
Step 1 of 2: Lipoate-protein ligase A, gene lplA (SSPA4071), UniProt B5BAK2, EC 6.3.1.20
  L-lysyl-[lipoyl-carrier protein] + (R)-lipoate + ATP = N(6)-[(R)-lipoyl]-L-lysyl-[lipoyl-carrier protein] + AMP + diphosphate + H(+) [RHEA:49288]
  Location: Cytoplasm
  Evidence for the pathway: by sequence model
Step 2 of 2: Lipoate-protein ligase A, gene lplA (SSPA4071), UniProt B5BAK2, EC 6.3.1.20
  L-lysyl-[lipoyl-carrier protein] + (R)-lipoate + ATP = N(6)-[(R)-lipoyl]-L-lysyl-[lipoyl-carrier protein] + AMP + diphosphate + H(+) [RHEA:49288]
  Location: Cytoplasm
  Evidence for the pathway: by sequence model
